Pathway: protein ubiquitination
Organism: African swine fever virus (strain Badajoz 1971 Vero-adapted) (Ba71V) (ASFV)

Class: Protein modification

Member: Ubiquitin-conjugating enzyme E2, gene UBC (BA71V-144), UniProt P27949, EC 2.3.2.23
  S-ubiquitinyl-[E1 ubiquitin-activating enzyme]-L-cysteine + [E2 ubiquitin-conjugating enzyme]-L-cysteine = [E1 ubiquitin-activating enzyme]-L-cysteine + S-ubiquitinyl-[E2 ubiquitin-conjugating enzyme]-L-cysteine. PMID:29472632
  Cofactors: Mg(2+)
  Location: Host cytoplasm. Host nucleus. Virion
  Evidence for the pathway: experimental (PMID:29472632)
